A drug

Properties:
* Formula: C15H15N7O
* Exact mass: 309.1338
* Mol weight: 309.33

Efficacy:
* Antineoplastic

Targets:
* CASTOR

Pathways of the targets:
* mTOR signaling pathway (hsa04150)

The drug described above: Sapanisertib (USAN/INN)
KEGG drug D11183

Classification:
* Target-based classification of drugs > Not elsewhere classified > Environmental information processing > mTOR signaling > CASTOR

Cross-references:
* CAS: 1224844-38-5
* PubChem: 376219107
* PDB-CCD: FE5[PDBj]
